microRNA: hsa-miR-1299
Species: Homo sapiens
Database: miRTarBase
Content: experimentally tested microRNA to target interactions; genes are those of the organism named

Repressed targets with strong evidence (3):
- LIF (LIF interleukin 6 family cytokine): Luciferase reporter assay, Western blotting, qRT-PCR, RNA pull down assay (site UCGGGUAAGGAUGUCUUCCAGAA//CAAUCUGGCAGAAGUUUCCAGAA); PMID 35481460
- NOTCH3 (notch receptor 3): Immunofluorescence, Luciferase reporter assay, qRT-PCR, Western blotting (site CACCUCCCUCACUUCACUGCAUUCCAGAU); PMID 32468036
- TUG1 (taurine up-regulated 1): Immunofluorescence, Luciferase reporter assay, qRT-PCR, Western blotting (site AUCUCACAAGGCUGCACCAGAUUCCAGAA, GGCAGAGACAGAAUAAUCUCACUUCCAGAG); PMID 32468036

Weak evidence from HITS-CLIP, PMID 19536157 (5):
LCE1A, TMPRSS4, TMEM151A, BEND6, KBTBD13

Weak evidence from HITS-CLIP, PMID 21572407 (1):
TMEM184B

Weak evidence from HITS-CLIP, PMID 23313552 (7):
SSR2, TFRC, TMPO, GTF3C4, PPP1R11, ATP1B3, CYP27C1

Weak evidence from HITS-CLIP, PMID 23824327 (19):
- BORCS5 (BLOC-1 related complex subunit 5)
- CCDC158 (coiled-coil domain containing 158)
- CCDC71L (coiled-coil domain containing 71 like)
- CD226 (CD226 molecule)
- CNOT6 (CCR4-NOT transcription complex subunit 6)
- EPB41 (erythrocyte membrane protein band 4.1)
- FAIM2 (Fas apoptotic inhibitory molecule 2)
- FSD2 (fibronectin type III and SPRY domain containing 2)
- MT1A (metallothionein 1A)
- MYO18A (myosin XVIIIA)
- MYRF (myelin regulatory factor)
- NDST1 (N-deacetylase and N-sulfotransferase 1)
- PIGS (phosphatidylinositol glycan anchor biosynthesis class S)
- R3HDM2 (R3H domain containing 2)
- RBM23 (RNA binding motif protein 23)
- RBMS3 (RNA binding motif single stranded interacting protein 3)
- SMOC2 (SPARC related modular calcium binding 2)
- SSBP2 (single stranded DNA binding protein 2)
- ZNF326 (zinc finger protein 326)

Weak evidence from HITS-CLIP, PMID 27418678 (2):
- NDRG4 (NDRG family member 4)
- TRIM56 (tripartite motif containing 56)

Weak evidence from HITS-CLIP, PMID 28735896 (2):
DPY19L3 SLC30A4

Weak evidence from PAR-CLIP, PMID 20371350 (5):
- KLHL15 (kelch like family member 15)
- RPRD2 (regulation of nuclear pre-mRNA domain containing 2)
- TRIB3 (tribbles pseudokinase 3)
- VAMP3 (vesicle associated membrane protein 3)
- WTAP (WT1 associated protein)

Weak evidence from PAR-CLIP, PMID 21572407 (5):
ZC3H4, PURB, EEF2, SESN2, B3GNT2

Weak evidence from PAR-CLIP, PMID 22012620 (7):
- AGTR2 (angiotensin II receptor type 2)
- PEX5L (peroxisomal biogenesis factor 5 like)
- AVL9 (AVL9 cell migration associated)
- CCT5 (chaperonin containing TCP1 subunit 5)
- PAGR1 (PAXIP1 associated glutamate rich protein 1)
- NUDT21 (nudix hydrolase 21)
- CCDC140 (CCDC140 long non-coding RNA)

Weak evidence from PAR-CLIP, PMID 22100165 (11):
OCA2 C8A DCAF4 TRIM25 CD274 EHD3 ADAMTS5 AIRIM ZNF37A BACE2 HMCN1

Weak evidence from PAR-CLIP, PMID 22291592 (1):
METTL8

Weak evidence from PAR-CLIP, PMID 23446348 (4):
- PRRX1 (paired related homeobox 1)
- STEAP3 (STEAP3 metalloreductase)
- YOD1 (YOD1 deubiquitinase)
- ZNF850 (zinc finger protein 850)

Weak evidence from PAR-CLIP, PMID 23592263 (6):
CCND1 DHCR24 GNAS UBBP4 ZFP36 ZNFX1

Weak evidence from PAR-CLIP, PMID 26701625 (10):
HLA-C, BSG, FOSL1, AMBRA1, NACC2, ZSWIM4, ADGRL1, NCLN, YY1, IQSEC2

Weak evidence from PAR-CLIP, PMID 27292025 (3):
CLCN3, MLXIP, CANX
